Florasulam: biotransformation pathway (enviPath, EAWAG-SOIL)

The degradation of florasulam in soil under aerobic conditions was examined in four biologically viable soils. In case of one soil the test was performed using Florasulam radiolabelled in either phenyl ring or at position C9 in triazolopyrimidine ring (TP labelling). In remaining three soils only TP-radiolabelled test substance was used. Additionally the route of degradation in soil under aerobic conditions was examined in one sterilised soil, in order to determine the degradation mechanisms for florasulam and its soil metabolites. On the basis of the results presented it was stated that the degradation of Florasulam was predominantly biologically mediated (enzymatic hydrolysis of the methoxy- group in the pyrimidine ring), although some abiotic hydrolysis leading to the formation of 5-OH Florasulam also occurred. The degradation of 5-OH Florasulam, on the other hand, can be considered to be as predominantly biologically mediated, with abiotic processes playing a negligible role. This conclusion is valid also for the secondary metabolites. The applicant postulated the degradation of DFP-ASTCA to TSA via DFP-TSA to be the minor route. However, the results of the supplementary study aimed on the examination of the degradation of secondary metabolites in soil may indicate, that in some soils this route may become as important as postulated major mechanism of transformation of DFP-ASTCA – to TSA via ASTCA (both major metabolites).